Causal activity model. Organism: Drosophila melanogaster.

1. tryptophan 5-monooxygenase activity, enabled by Trhn [direct assay: PMID 15822093]
   sapropterin => 4a-hydroxy-L-erythro-5,6,7,8-tetrahydrobiopterin [PMID 15822093]
   occurs in: cytosol [GO_REF:0000024]
   part of: serotonin biosynthetic process [PMID 17376153]
2. tyrosine 3-monooxygenase activity, enabled by ple [direct assay: PMID 10358021]
   sapropterin => 4a-hydroxy-L-erythro-5,6,7,8-tetrahydrobiopterin [PMID 10358021]
   occurs in: cytosol [GO_REF:0000024]
   part of: dopamine biosynthetic process [PMID 19238209]
3. 4-alpha-hydroxytetrahydrobiopterin dehydratase activity, enabled by Pcd [direct assay: PMID 9774744]
   4a-hydroxy-L-erythro-5,6,7,8-tetrahydrobiopterin => (6R)-L-erythro-6,7-dihydrobiopterin [PMID 9774744]
   occurs in: cytosol [GO_REF:0000024]
   part of: tetrahydrobiopterin biosynthetic process [PMID 9774744]
4. 6,7-dihydropteridine reductase activity, enabled by Dhpr [direct assay: PMID 11004497]
   (6R)-L-erythro-6,7-dihydrobiopterin => sapropterin [PMID 11004497]
   occurs in: cytoplasm [GO_REF:0000033]
   part of: tetrahydrobiopterin biosynthetic process [PMID 31555733]
5. phenylalanine 4-monooxygenase activity, enabled by Hn [direct assay: PMID 1371286]
   sapropterin => 4a-hydroxy-L-erythro-5,6,7,8-tetrahydrobiopterin [PMID 1371286]
   part of: L-phenylalanine catabolic process [PMID 1417795]

Gene products: Dhpr, Hn, Pcd, Trhn, ple

Model: tetrahydrobiopterin (BH4) recycling pathway (Dmel)